tubulin polyglutamylase TTLL1
KEGG ortholog K16599
Symbol: TTLL1
EC: 6.3.2.61

Functional classification:
  KEGG Orthology (KO) > Brite Hierarchies > Protein families: signaling and cellular processes > Cilium and associated proteins
  KEGG Orthology (KO) > Brite Hierarchies > Protein families: signaling and cellular processes > Cytoskeleton proteins
  Enzymes > 6. Ligases > 6.3  Forming carbon-nitrogen bonds > 6.3.2  Acid-D-amino-acid ligases (peptide synthases) > 6.3.2.61  tubulin-glutamate ligase
  Cilium and associated proteins > Primary cilia and associated proteins > Tubulin polyglutamylase and associated proteins
  Cytoskeleton proteins > Eukaryotic cytoskeleton proteins > Microtubules > Tubulin-binding proteins > Tubulin modification proteins > Tubulin polyglutamylases
  Cytoskeleton proteins > Eukaryotic cytoskeleton proteins > Microtubules > Tubulin-binding proteins > Tubulin modification proteins > Tubulin polyglutamylase complex components

Genes in model organisms:
  Homo sapiens (human): TTLL1
  Mus musculus (house mouse): Ttll1
  Drosophila melanogaster (fruit fly): TTLL1B
  Rattus norvegicus (rat): Ttll1
  Danio rerio (zebrafish): ttll1

Cross-references:
  GO: 0070740

References:
  Janke C et al. Tubulin polyglutamylase enzymes are members of the TTL domain protein family. Science 308:1758-62 (2005) PMID:15890843
  Trichet V et al. Characterization of the human tubulin tyrosine ligase-like 1 gene (TTLL1) mapping to 22q13.1. Gene 257:109-17 (2000) PMID:11054573
